A KEGG ortholog group

Reactions catalysed:
OA-6129 B2 <=> OA-6129 B1 (R10750)

Pathways:
Carbapenem biosynthesis (map00332)
Biosynthesis of secondary metabolites (map01110)

This ortholog is putative hydratase.
KEGG ortholog K18570
Symbol: cmm17

Cross-references:
COG: COG1024

References:
Li R et al. Identification and characterization of the carbapenem MM 4550 and its gene cluster in Streptomyces argenteolus ATCC 11009. Chembiochem 15:320-31 (2014) doi:10.1002/cbic.201300319
